RHEA:62340: (+)-premalbrancheamide + bromide + FADH2 + O2 = (+)-malbrancheamide C + FAD + 2 H2O

Left side:
- (+)-premalbrancheamide [(+)-premalbrancheamide(1+)]: CHEBI:145658; formula C21H26N3O, charge 1; SMILES CC1(C)c2[nH]c3ccccc3c2C[C@@]23C[NH+]4CCC[C@]4(C[C@@H]12)C(=O)N3
- bromide: CHEBI:15858; formula Br, charge -1; SMILES [Br-]
- FADH2 [FADH2(2−)]: CHEBI:58307; formula C27H33N9O15P2, charge -2; SMILES Cc1cc2c(cc1C)N(C[C@H](O)[C@H](O)[C@H](O)COP(=O)([O-])OP(=O)([O-])OC[C@H]1O[C@@H](n3cnc4c(N)ncnc43)[C@H](O)[C@@H]1O)c1[nH]c(=O)[nH]c(=O)c1N2
- O2 [dioxygen]: CHEBI:15379; formula O2, charge 0; SMILES O=O
Right side:
- (+)-malbrancheamide C [(+)-malbrancheamide C(1+)]: CHEBI:145679; formula C21H25BrN3O, charge 1; SMILES CC1(C)c2[nH]c3cc(Br)ccc3c2C[C@@]23C[NH+]4CCC[C@]4(C[C@@H]12)C(=O)N3
- FAD [FAD(3−)]: CHEBI:57692; formula C27H30N9O15P2, charge -3; SMILES Cc1cc2nc3c(=O)[n-]c(=O)nc-3n(C[C@H](O)[C@H](O)[C@H](O)COP(=O)([O-])OP(=O)([O-])OC[C@H]3O[C@@H](n4cnc5c(N)ncnc54)[C@H](O)[C@@H]3O)c2cc1C
- 2 x H2O [water]: CHEBI:15377; formula H2O, charge 0; SMILES O
Reaction SMILES (left to right): [H][C@@]12C[C@]34CCC[NH+]3C[C@@]1(CC1=C(NC3=CC=CC=C31)C2(C)C)NC4=O.[Br-].CC1=CC2=C(C=C1C)N(C[C@H](O)[C@H](O)[C@H](O)COP(=O)([O-])OP(=O)([O-])OC[C@H]1O[C@@H](N3C=NC4=C3N=CN=C4N)[C@H](O)[C@@H]1O)C1=C(N2)C(=O)NC(=O)N1.O=O>>[H][C@@]12C[C@]34CCC[NH+]3C[C@@]1(CC1=C(NC3=CC(Br)=CC=C31)C2(C)C)NC4=O.CC1=CC2=C(C=C1C)N(C[C@H](O)[C@H](O)[C@H](O)COP(=O)([O-])OP(=O)([O-])OC[C@H]1O[C@@H](N3C=NC4=C3N=CN=C4N)[C@H](O)[C@@H]1O)C1=NC(=O)[N-]C(=O)C1=N2.[H]O[H].[H]O[H]
Status: approved, chemically balanced.

Enzymes curated in Swiss-Prot (1 proteins, 1 organisms):
- Malbranchea aurantiaca: malA, Flavin-dependent halogenase malA (L0E155; physiological direction left-to-right; experimental; PMID:28777910)

Literature: PMID:28777910
